N-decanoylglycine (cpd38257) in ModelSEED biochemistry

formula C12H22NO3, charge -1; SMILES CCCCCCCCCC(=O)NCC(=O)[O-]; InChIKey WRRYZYASRAUROW-UHFFFAOYSA-M

Synonyms: (caprinylamino)acetate; (decanoylamino)acetate; N-caprinylglycinate; caprinylglycinate; decanoylglycinate

ChEBI 142680

Formed in:
- Glycine + Decanoyl-CoA <=> CoA + H+ + N-decanoylglycine (rxn55640)
Consumed in:
- O2 + 2 L-Ascorbate + N-decanoylglycine => H2O + 2 H+ + 2 Ascorbate radical + N-decanoyl-(2S)-hydroxyglycine (rxn54507)